Possible Homo sapiens genes, matched automatically to the figure's text: NOD2, SOCS3, IFNB1, CISH, IRF6

Caption: Schematic representation of selected steps in the intracellular lifestyle of B. pseudomallei. B. pseudomallei can be internalized by either phagocytic or non-phagocytic cells. In non-phagocytic cells PilA and the adhesins BoaA and BoaB are critical for uptake. For the internalization step in non-phagocytic cells the Bsa T3SS structural proteins BipD (translocator), BsaQ (structural component), and BopE (effector) are required. The IrlRS two-component signal transduction system is predicted to regulate the expression of other key gene(s) involved in internalization. For internalization in phagocytic cells the Bsa T3SS putative effector BopA and the alternate sigma factor RpoS play minor roles. The Bsa T3SS structural proteins BsaZ, BsaQ, and BsaU, the translocator protein BipD and the putative effector BopA are critical for membrane disruption and escape from the endocytic vesicle. Once in the cytoplasm B. pseudomallei can replicate and move by actin-based motility in a BimA-dependent fashion. B. pseudomallei LPS only weakly stimulates IFN secretion, which results in reduced iNOS expression and NO production. Furthermore, B. pseudomallei induces expression of suppressor of cytokine signaling 3 (SOCS3) and cytokine-inducible Src homology 2-containing (CIS) proteins which inhibit the Janus kinases – signal transducers and activators of transcription (JAK–STAT) signaling pathway and concomitant iNOS activation. Purine (PurM, PurN), histidine (HisF), and para-aminobenzoate (PabB) biosynthetic pathways are important for intracellular replication and survival, while the B. pseudomallei T6SS-1 Hcp protein, the alternate sigma factor RpoS, and the Bsa T3SS protein BipB are involved in stimulating cell-to-cell fusion and the formation of MNGC. NOD2 refers to nucleotide-binding oligomerization domain-containing protein 2. Green arrows are used to indicate progression of time. Red T-bar arrows indicate inhibitory interactions. Secretion system components are color coded with effectors in purple, translocators in black, and structural components in red.
Paper: Strategies for Intracellular Survival of Burkholderia pseudomallei. Elizabeth M. Allwood, et al. Front Microbiol. 2011;2:170. PMC3159172, F1
Pathway figure: Schematic representation of selected steps in the intracellular lifestyle of B
